Type: synthetic organic

Targets:
1. H3 receptor [Hrh3] (agonist, full agonist; pKi 6.6; rat; PMID 12393057)
2. H3 receptor [HRH3] (agonist, full agonist; pKi 7.6; human; PMID 12393057)
3. H4 receptor [HRH4] (agonist, full agonist; pKi 5.5; human; PMID 11181941)

Ligand: (S)-α-methylhistamine